Curated chemical-gene interactions, Comparative Toxicogenomics Database
Organism: Mus musculus

Interactions in context:
- the compound inhibits the reaction [Methamphetamine results in increased expression of BAX protein] (PMID 31928234)
- [the compound co-treated with Methamphetamine] results in increased expression of BCL2 protein (PMID 31928234)
- the compound inhibits the reaction [Methamphetamine results in increased expression of BECN1 mRNA] (PMID 31928234)
- the compound inhibits the reaction [Methamphetamine results in increased activity of CASP3 protein] (PMID 31928234)
- the compound inhibits the reaction [Methamphetamine results in increased activity of CASP9 protein] (PMID 31928234)
- the compound inhibits the reaction [Methamphetamine results in increased expression of MAP1LC3B protein] (PMID 31928234)
- the compound affects the reaction [Methamphetamine affects the expression of NFE2L2 protein] (PMID 31928234)
- the compound affects the reaction [Methamphetamine affects the expression of NOX4 protein] (PMID 31928234)

Effects on cell and tissue processes:
- the compound inhibits the reaction [Methamphetamine results in decreased cellular metabolic process], in Retina, Photoreceptor Cells, Cell Line, Tumor (PMID 31928234)
- the compound inhibits the reaction [[Methamphetamine results in increased detection of oxidative stress] which results in decreased abundance of Glutathione], in Retina, Photoreceptor Cells, Cell Line, Tumor (PMID 31928234)
- the compound inhibits the reaction [[Methamphetamine results in increased detection of oxidative stress] which results in increased abundance of Malondialdehyde], in Retina, Photoreceptor Cells, Cell Line, Tumor (PMID 31928234)
- the compound inhibits the reaction [[Methamphetamine results in increased detection of oxidative stress] which results in increased abundance of Reactive Oxygen Species], in Retina, Photoreceptor Cells, Cell Line, Tumor (PMID 31928234)
- the compound inhibits the reaction [Methamphetamine results in increased DNA catabolic process, endonucleolytic], in Retina, Photoreceptor Cells, Cell Line, Tumor (PMID 31928234)
- the compound inhibits the reaction [Methamphetamine affects regulation of mitochondrial membrane potential], in Retina, Photoreceptor Cells, Cell Line, Tumor, Mitochondria (PMID 31928234)
- the compound inhibits the reaction [Methamphetamine results in increased superoxide dismutase activity], in Retina, Photoreceptor Cells, Cell Line, Tumor (PMID 31928234)

Compound: 6-formyl-5-isopropyl-3-hydroxymethyl-7-methyl-1H-indene (MeSH C000604529)
